Organism: Geotalea uraniireducens (strain Rf4) (Geobacter uraniireducens)

Sub-pathway: agmatine from L-arginine
Step 1 of 1: Biosynthetic arginine decarboxylase, gene speA (Gura_0983), UniProt A5GB52, EC 4.1.1.19
  L-arginine + H(+) = agmatine + CO2 [RHEA:17641]
  Cofactors: Mg(2+), pyridoxal 5'-phosphate
  Function: Catalyzes the biosynthesis of agmatine from arginine.
  Evidence for the pathway: by sequence model

Pathway: agmatine biosynthesis (amine and polyamine biosynthesis) in Geotalea uraniireducens (strain Rf4) (Geobacter uraniireducens).
